OptFlux repository model iCY1106: Amino Acid Metabolism:Tryptophan metabolism
Organism: an organism that the file does not name
9 reactions and 10 genes.

reaction | equation | compartment | EC | gene rule | PMID
MAL0421: tryptophan 2,3-dioxygenase | 2 H+ + oxygen + l-tryptophan -> N-formylkynurenine | mitochondrion | 1.13.11.52 | (MA-055-110) or (MA-189-166) | -
MAL0422: tryptophan 2,3-dioxygenase | 2 H+ + oxygen + l-tryptophan -> N-formylkynurenine | extracellular | 1.13.11.52 | MA-162-340 | -
MAL0423: Kynurenine formamidase | H2O + N-formylkynurenine -> 3 H+ + formate + l-kynurenine | cytoplasm | 3.5.1.9 | MA-101-440 | -
MAL0424: Kynurenine 3-monooxygenase | H+ + NADPH + oxygen + l-kynurenine -> H2O + NADP+ + 3-hydroxykynurenine | cytoplasm | 1.14.13.9 | MA-073-82 | -
MAL0425: Kynureninase | H2O + 3-hydroxykynurenine -> H+ + L-alanine + 3-hydroxyanthranilate | cytoplasm | 3.7.1.3 | (MA-072-329) or (MA-120-112) | -
MAL0427: 3-hydroxyanthranilate 3,4-dioxygenase | oxygen + 3-hydroxyanthranilate -> H+ + 2-amino-3-carboxymuconate semialdehyde | cytoplasm | 1.13.11.6 | MA-072-132 | -
MAL0428: Aminocarboxymuconate-semialdehyde decarboxylase | 2 H+ + 2-amino-3-carboxymuconate semialdehyde -> CO2 + 2-aminomuconic 6-semialdehyde | cytoplasm | 4.1.1.45 | MA-173-171 | -
MAL0426: Kynureninase | H2O + l-kynurenine -> H+ + L-alanine + anthranilate | cytoplasm | 3.7.1.3 | (MA-072-329) or (MA-120-112) | -
MAL0429: 2-oxoglutarate dehydrogenase E1 component | CoA + nad+ + 2-oxoadipate -> NADH + CO2 + glutaryl-coa | mitochondrion | 1.2.4.2 | MA-073-366 | -

Genes: MA-055-110, MA-189-166, MA-162-340, MA-101-440, MA-073-82, MA-072-329, MA-120-112, MA-072-132, MA-173-171, MA-073-366